A human gene variant entry

[Variations]
  mutations; OmimVar: 613931

[Networks]
  Spliceosome (nt06547)

[Diseases]
  Pontocerebellar hypoplasia (H00897)

This variant is TOE1 mutation.
KEGG variant 114034v1, Homo sapiens
Type: Loss of function
Gene: TOE1  target of EGR1 protein 1

[References]
  Lardelli RM et al. Biallelic mutations in the 3' exonuclease TOE1 cause pontocerebellar hypoplasia and uncover a role in snRNA processing. Nat Genet 49:457-464 (2017) doi:10.1038/ng.3762
